Pathway figure: NetworkAnalyst visualization of Reactome pathway “neutrophil degranulation” genes with elevated expression in individuals from Endotype A
Paper: Different Disease Endotypes in Phenotypically Similar Vasculitides Affecting Small-to-Medium Sized Blood Vessels. Erin E. Gill, et al. Front Immunol. 2021;12:638571. PMC7937946, F2
Automatic matches of the figure's words to Homo sapiens gene names (unchecked): MME, PRKCD, S100A9, ALDOA, IQGAP1, TUBB4B, RAB7A, TLR2, HSPA6, PSEN1, HSPA1B, UBC, ELANE, TOLLIP

Caption: NetworkAnalyst visualization of Reactome pathway “neutrophil degranulation” genes with elevated expression in individuals from Endotype A. All genes with significantly higher expression in Endotype A that appeared in the Reactome PA category “neutrophil degranulation” (R-HSA-6798695) were visualized as a protein:protein interaction network using NetworkAnalyst. The color of each node reflects fold change between Endotypes A and B where green indicates higher expression in Endotype A. Gray nodes are genes that are not themselves differentially expressed (DE) but interact with other DE neutrophil degranulation genes. The size of each node (gene) reflects the number of documented interactions with other DE genes in the network. Thus, the largest circles have the greatest number of DE interacting partners and are predicted to be the most important regulators (“hub proteins”) of this network: inflammatory biomarker S100A8/A9, mitogen-activated protein kinases MAPK1 (ERK2) and MAPK14 (p38 MAPK), heat shock protein HSPA1B, the lysosome-associated glycoprotein LAMP2, tubulin TUBB4B, and Toll-like receptor protein TLR2 and its regulator/adaptor TOLLIP.
